gaudimycin A (cpd23651) in ModelSEED biochemistry

formula C19H16O6, charge 0, mass 340.0; SMILES CC1=CC(=O)[C@]2(O)c3c(c(O)c4c(O)cccc4c3O)C=C[C@]2(O)C1; InChIKey HCRTWXJVXQRBDN-OALUTQOASA-N

MetaCyc CPD-12940

Formed in:
- H2O [inside] + ATP [inside] + gaudimycin A [inside] => ADP [inside] + Phosphate [inside] + H+ [inside] + gaudimycin A [outside] (rxn18717, EC 3.6.3.44)